MNXR176106: hyaluronoglucosaminidase

Reaction: dermatan sulfate disaccharide (MNXM17219) = Dermatan-Sulfate (MNXM737216) + H2O (WATER)
Not balanced or not checked.
Compounds:
- dermatan sulfate disaccharide (MNXM17219; metacycM:Dermatan-sulfate-disaccharides), C14H20NO18S2, charge -3, SMILES CC(=O)N[C@@H]1[C@@H](O[C@@H]2O[C@@H](C(=O)[O-])[C@@H](O)[C@H](O)[C@H]2OS(=O)(=O)[O-])[C@@H](OS(=O)(=O)[O-])[C@@H](CO)O[C@@H]1O
- Dermatan-Sulfate (MNXM737216; seedM:cpd26950), C54H76N3O56S4*3, charge -6, SMILES [*][NH2+][C@@H](CO[C@@H]1OC[C@@H](O[C@@H]2O[C@H](CO)[C@H](O)[C@H](O[C@@H]3O[C@H](CO)[C@H](O)[C@H](O[C@@H]4O[C@H](C(=O)[O-])[C@@H](O[C@@H]5O[C@H](CO)[C@H](OS(=O)(=O)[O-])[C@H](O[C@@H]6O[C@@H](C(=O)[O-])[C@@H](O[C@@H]7O[C@H](CO)[C@H](OS(=O)(=O)[O-])[C@H](O[C@@H]8O[C@@H](C(=O)[O-])[C@@H](O[*])[C@H](O)[C@H]8OS(=O)(=O)[O-])[C@H]7NC(C)=O)[C@H](O)[C@H]6OS(=O)(=O)[O-])[C@H]5NC(C)=O)[C@H](O)[C@H]4O)[C@H]3O)[C@H]2O)[C@H](O)[C@H]1O)C([*])=O
- H2O (WATER; mnx:WATER), H2O, charge 0, SMILES [H]O[H]
EC numbers: 3.2.1.35 (hyaluronoglucosaminidase)

The same reaction in each source database:
- ModelSEED rxn21994 (hyaluronoglucosaminidase; RXN-11618.c; hyaluronidase; hyaluronoglucosaminidase 4): H2O + Dermatan-Sulfate = Dermatan-sulfate-disaccharides
- ModelSEED rxn21995 (hyaluronoglucosaminidase; RXN-11618.l; hyaluronidase; hyaluronoglucosaminidase 4): H2O + Dermatan-Sulfate = Dermatan-sulfate-disaccharides
- ModelSEED rxn38346 (hyaluronoglucosaminidase; RXN-11618.n; hyaluronidase; hyaluronoglucosaminidase 4): H2O + Dermatan-Sulfate = Dermatan-sulfate-disaccharides
